NR3C2-PIAS1 complex
Homo sapiens, CORUM

PIAS1 inhibits aldosterone-dependent mineralocorticoid receptor (NR3C2; MR)-mediated transactivation. The repressive effect of PIAS1 is partly mediated by promoter-dependent sumoylation of the MR.

Synonyms: MR-PIAS1 complex
Functions: nucleus; regulation of DNA-templated transcription; cellular response to steroid hormone stimulus
Drugs: Using luciferase reporter gene experiments in RC.SV3 cells, it was shown that PIAS1 was able to inhibit, by approximately 50%, aldosterone-induced transactivation, whereas it had no effect on basal MR activity in the absence of hormone. Aldosterone is no FDA-approved drug for MR as drug target.
Cell line: in vitro
Purification: two hybrid; gst pull down
Reference: PMID 14500761

Subunits (2):
- NR3C2 (nuclear receptor subfamily 3 group C member 2): Mineralocorticoid receptor
- PIAS1 (protein inhibitor of activated STAT 1): E3 SUMO-protein ligase PIAS1
